EC 1.14.14.86: ent-kaurene monooxygenase (BRENDA) (part 2 of 2)

Noguchi, C.; Miyazaki, S.; Kawaide, H.; Gotoh, O.; Yoshida, Y.; Aoyama, Y. Characterization of moss ent-kaurene oxidase (CYP701B1) using a highly purified preparation (2018), J. Biochem., 163, 69-76 .
Organisms: Physcomitrium patens
Protein: PpKO (F2ZAE0)
Natural substrates and products: ent-kaur-16-en-19-al + [reduced NADPH-hemoprotein reductase] + O2 -> ent-kaur-16-en-19-oate + [oxidized NADPH-hemoprotein reductase] + H2O; ent-kaur-16-en-19-ol + [reduced NADPH-hemoprotein reductase] + O2 -> ent-kaur-16-en-19-al + [oxidized NADPH-hemoprotein reductase] + H2O; ent-kaur-16-ene + 3 [reduced NADPH-hemoprotein reductase] + 3 O2 -> ent-kaur-16-en-19-oate + 3 [oxidized NADPH-hemoprotein reductase] + 4 H2O (overall reaction); ent-kaur-16-ene + [reduced NADPH-hemoprotein reductase] + O2 -> ent-kaur-16-en-19-ol + [oxidized NADPH-hemoprotein reductase] + H2O
Substrates and products: ent-kaur-16-en-19-ol + [reduced NADPH-hemoprotein reductase] + O2 -> ent-kaur-16-en-19-al + [oxidized NADPH-hemoprotein reductase] + 2 H2O; ent-kaur-16-ene + 3 [reduced NADPH-hemoprotein reductase] + 3 O2 -> ent-kaur-16-en-19-oate + 3 [oxidized NADPH-hemoprotein reductase] + 4 H2O; ent-kaur-16-ene + 3 [reduced NADPH-hemoprotein reductase] + 3 O2 -> ent-kaur-16-en-19-oate + 3 [oxidized NADPH-hemoprotein reductase] + 4 H2O (overall reaction, substrate is isolated from leaves of Cryptomeria japonica); enzyme catalyzes the oxidation of ent-kaurene to entkaurenoic acid through three successive monooxygenations. Te rate-limiting step of this oxidation might be the initial step that forms ent-kaurenol; GC-MS or GLC product identification
Cofactors: cytochrome P450; cytochrome P450 (typical ferric low-spin cytochrome P450, which is completely moved to high-spin state upon binding with ent-kaurene); heme; NADPH
Metals and ions: Fe2+ (purified ferric CYP701B1 is a typical low-spin cytochrome P450 showing a characteristic absorption peak)
Inhibitors (-): among the azoles known as CYP51 inhibitors, ketoconazole, an antifungal medicine, is one of the most potent CYP51 inhibitor and forms a one-to-one complex with CYP51 as with uniconazole and CYP701B1. But ketoconazole does not bind and inhibit the purified ent-kaurene oxidase, CYP701B1; not inhibitory: ketoconazole; uniconazole (selective binding of CYP701B1 with uniconazole, is directly bound to the heme iron with its azole nitrogen)
IC50: 0.00003 mM for uniconazole (pH 7.5, 30°C)
KM: enzyme kinetics; 0.0091 mM for ent-kaur-16-ene (pH 7.5, 30°C); 0.0091 mM for ent-kaur-16-ene (pH 7.5, 30°C, recombinant His-tagged enzyme)
Function: metabolism (oxidation of ent-kaurene to ent-kaurenoic acid is a common process in gibberellin biosynthesis by vascular plants and production of gibberellin-like compounds by nonvascular plants)
Localisation: microsome
Subunits: x * 62000, SDS-PAGE
pH optimum: 7.5 (assay at)
Temperature optimum: 30 °C (assay at)
Cloning: expression in Pichia pastoris; gene CYP701B1, genetic structure, sequence comparisons and phylogenetic analysis, recombinant expression of His-tagged enzyme in Pichia pastoris microsomes
Purification: recombinant His-tagged enzyme from Pichia pastoris microsomes by ultracentrifugation, nickel affinity chromatography, and dialysis; recombinant protein
Names used: CYP701B1

Yamamura, Y.; Taguchi, Y.; Ichitani, K.; Umebara, I.; Ohshita, A.; Kurosaki, F.; Lee, J.B. Characterization of ent-kaurene synthase and kaurene oxidase involved in gibberellin biosynthesis from Scoparia dulcis (2018), J. Nat. Med., 72, 456-463 .
Organisms: Scoparia dulcis
Protein: A0A0N7H9X2, A0A0N9YKX0
Substrates and products: ent-kaur-16-en-19-al + [reduced NADPH-hemoprotein reductase] + O2 -> ent-kaur-16-en-19-oate + [oxidized NADPH-hemoprotein reductase] + H2O; ent-kaur-16-en-19-ol + [reduced NADPH-hemoprotein reductase] + O2 -> ent-kaur-16-en-19-al + [oxidized NADPH-hemoprotein reductase] + 2 H2O; ent-kaur-16-ene + 3 [reduced NADPH-hemoprotein reductase] + 3 O2 -> ent-kaur-16-en-19-oate + 3 [oxidized NADPH-hemoprotein reductase] + 4 H2O; ent-kaur-16-ene + [reduced NADPH-hemoprotein reductase] + O2 -> ent-kaur-16-en-19-ol + [oxidized NADPH-hemoprotein reductase] + H2O
Cofactors: cytochrome P450
Source tissue: root (mainly expressed in the root and lateral root systems)
Subunits: x * 57900, calculated; x * 58300, calculated
Cloning: expression in Escherichia coli
Names used: CYP701A50; CYP701A51; KO1; KO2

Itoh, H.; Tatsumi, T.; Sakamoto, T.; Otomo, K.; Toyomasu, T.; Kitano, H.; Ashikari, M.; Ichihara, S.; Matsuoka, M. A rice semi-dwarf gene, Tan-Ginbozu (D35), encodes the gibberellin biosynthesis enzyme, ent-kaurene oxidase (2004), Plant Mol. Biol., 54, 533-547 .
Organisms: Oryza sativa Japonica Group
Protein: CYP701A6 (Q5Z5R4)
Function: physiological function (natural mutant d35Tan-Ginbozu mutant plants reached 6070% of the height of wild-type throughout the vegetative development. All internodes of d35Tan-Ginbozu are shortened in comparison to the wild-type, mutation induces stunted culms by gibberellic acid deficiency)
Variants: mutation d35Tan-Ginbozu is a single nucleotide substitution located in exon 5, leading to a replacement of arginine by serine
Names used: CYP701A6

Mafu, S.; Jia, M.; Zi, J.; Morrone, D.; Wu, Y.; Xu, M.; Hillwig, M.L.; Peters, R.J. Probing the promiscuity of ent-kaurene oxidases via combinatorial biosynthesis (2016), Proc. Natl. Acad. Sci. USA, 113, 2526-2531 .
Organisms: Arabidopsis thaliana, Oryza sativa Japonica Group
Protein: KO (Q93ZB2) [Arabidopsis thaliana]; CYP701A6 (Q5Z5R4) [Oryza sativa Japonica Group]
Natural substrates and products: ent-kaur-16-en-19-al + [reduced NADPH-hemoprotein reductase] + O2 -> ent-kaur-16-en-19-oate + [oxidized NADPH-hemoprotein reductase] + H2O [Arabidopsis thaliana, Oryza sativa Japonica Group]; ent-kaur-16-en-19-ol + [reduced NADPH-hemoprotein reductase] + O2 -> ent-kaur-16-en-19-al + [oxidized NADPH-hemoprotein reductase] + H2O [Arabidopsis thaliana, Oryza sativa Japonica Group]; ent-kaur-16-ene + 3 [reduced NADPH-hemoprotein reductase] + 3 O2 -> ent-kaur-16-en-19-oate + 3 [oxidized NADPH-hemoprotein reductase] + 4 H2O (overall reaction) [Arabidopsis thaliana, Oryza sativa Japonica Group]; ent-kaur-16-ene + [reduced NADPH-hemoprotein reductase] + O2 -> ent-kaur-16-en-19-ol + [oxidized NADPH-hemoprotein reductase] + H2O [Arabidopsis thaliana, Oryza sativa Japonica Group]
Substrates and products: ent-beyerene + [reduced NADPH-hemoprotein reductase] + O2 -> ? [Arabidopsis thaliana]; ent-cassadiene + 3 [reduced NADPH-hemoprotein reductase] + 3 O2 -> ent-cassadien-19-oic acid + 3 [oxidized NADPH-hemoprotein reductase] + 4 H2O [Arabidopsis thaliana]; ent-cassadiene + [reduced NADPH-hemoprotein reductase] + O2 -> ? [Arabidopsis thaliana]; ent-isokaur-16-ene + [reduced NADPH-hemoprotein reductase] + O2 -> ent-isokaur-16-en-19-oate + [oxidized NADPH-hemoprotein reductase] + H2O [Arabidopsis thaliana, Oryza sativa Japonica Group]; ent-isokaurene + 3 [reduced NADPH-hemoprotein reductase] + 3 O2 -> ent-isokauren-19-oic acid + 3 [oxidized NADPH-hemoprotein reductase] + 4 H2O [Arabidopsis thaliana, Oryza sativa Japonica Group]; ent-kaur-16-ene + 3 [reduced NADPH-hemoprotein reductase] + 3 O2 -> ent-kaur-16-en-19-oate + 3 [oxidized NADPH-hemoprotein reductase] + 4 H2O [Arabidopsis thaliana, Oryza sativa Japonica Group]; ent-sandaracopimaradiene + 3 [reduced NADPH-hemoprotein reductase] + 3 O2 -> ent-sandaracopimaradien-19-oic acid + 3 [oxidized NADPH-hemoprotein reductase] + 4 H2O [Arabidopsis thaliana]; ent-sandaracopimaradiene + [reduced NADPH-hemoprotein reductase] + O2 -> ? [Arabidopsis thaliana]; ent-trachylobane + 3 [reduced NADPH-hemoprotein reductase] + 3 O2 -> ent-trachyloban-19-oic acid + 3 [oxidized NADPH-hemoprotein reductase] + 4 H2O [Arabidopsis thaliana, Oryza sativa Japonica Group]; ent-trachylobane + [reduced NADPH-hemoprotein reductase] + O2 -> ? [Arabidopsis thaliana]; ent-trachylobane + [reduced NADPH-hemoprotein reductase] + O2 -> ? (low activity) [Oryza sativa Japonica Group]; isopimara-7,15-diene + [reduced NADPH-hemoprotein reductase] + O2 -> ? [Arabidopsis thaliana]; isopimara-8,15-diene + 3 [reduced NADPH-hemoprotein reductase] + 3 O2 -> 3beta-hydroxyisopimara-8,15-diene + 2alpha-hydroxysandaracopimaradiene + 3 [oxidized NADPH-hemoprotein reductase] + 4 H2O [Arabidopsis thaliana]; isopimara-8,15-diene + [reduced NADPH-hemoprotein reductase] + O2 -> ? [Arabidopsis thaliana]; use of combinatorial biosynthesis enabled analysis of more than 20 potential substrates, starting with (E,E,E)-geranylgeranyl diphosphate, as well as structural characterization of 12 resulting unknown products, determination of hydroxylation positions, structure-function relationship for the activity, and substrate specificity, overview. No activity with ent-pimara-8(14),15-diene, pimara-8,15-diene, miltiradiene, abietaenol, sclarene, labdadienol, and ent-kauran-16beta-ol [Arabidopsis thaliana]; use of combinatorial biosynthesis enabled analysis of more than 20 potential substrates, starting with (E,E,E)-geranylgeranyl diphosphate, as well as structural characterization of 12 resulting unknown products, determination of hydroxylation positions, structure-function relationship for the activity, and substrate specificity, overview. No activity with ent-pimara-8(14),15-diene, pimara-8,15-diene, miltiradiene, abietaenol, sclarene, labdadienol, ent-kauran-16beta-ol, ent-cassadiene, ent-sandaracopimaradiene, syn-aphidicolene, isopimara-7,15-diene, ent-beyerene, syn-pimara-7,15-diene, syn-stemarene, syn-stemodene, syn-labdatriene, syn-pimara-9(11),15-diene, isopimara-8,15-diene, sandaracopimaradiene [Oryza sativa Japonica Group]; sandaracopimaradiene + 3 [reduced NADPH-hemoprotein reductase] + 3 O2 -> 3beta-hydroxysandaracopimaradiene + 2alpha-hydroxysandaracopimaradiene + 3 [oxidized NADPH-hemoprotein reductase] + 4 H2O [Arabidopsis thaliana]; sandaracopimaradiene + [reduced NADPH-hemoprotein reductase] + O2 -> ? [Arabidopsis thaliana]; syn-aphidicolene + 3 [reduced NADPH-hemoprotein reductase] + 3 O2 -> 3beta-hydroxy-syn-aphidicolene + 2alpha-hydroxysandaracopimaradiene + 3 [oxidized NADPH-hemoprotein reductase] + 4 H2O [Arabidopsis thaliana]; syn-aphidicolene + [reduced NADPH-hemoprotein reductase] + O2 -> ? [Arabidopsis thaliana]; syn-labdatriene + [reduced NADPH-hemoprotein reductase] + O2 -> ? [Arabidopsis thaliana]
Substrates and products: syn-pimara-7,15-diene + 3 [reduced NADPH-hemoprotein reductase] + 3 O2 -> 3beta-hydroxy-syn-pimaradiene + 2alpha-hydroxy-syn-pimaradiene + 3 [oxidized NADPH-hemoprotein reductase] + 4 H2O [Arabidopsis thaliana]; syn-pimara-7,15-diene + [reduced NADPH-hemoprotein reductase] + O2 -> ? [Arabidopsis thaliana]; syn-pimara-9(11),15-diene + [reduced NADPH-hemoprotein reductase] + O2 -> ? (low activity) [Arabidopsis thaliana]; syn-stemarene + [reduced NADPH-hemoprotein reductase] + O2 -> ? [Arabidopsis thaliana]; syn-stemodene + [reduced NADPH-hemoprotein reductase] + O2 -> ? [Arabidopsis thaliana]
Cofactors: cytochrome P450 [Arabidopsis thaliana, Oryza sativa Japonica Group]; NADPH [Arabidopsis thaliana, Oryza sativa Japonica Group]
KM: 0.03 mM for isopimara-7,15-diene (pH and temperature not specified in the publication) [Arabidopsis thaliana]; 0.03 mM for isopimara-8,15-diene (pH not specified in the publication, temperature not specified in the publication) [Arabidopsis thaliana]; 0.046 mM for ent-sandaracopimaradiene (pH and temperature not specified in the publication) [Arabidopsis thaliana]; 0.046 mM for ent-sandaracopimaradiene (pH not specified in the publication, temperature not specified in the publication) [Arabidopsis thaliana]; 0.05 mM for ent-cassadiene (pH and temperature not specified in the publication) [Arabidopsis thaliana]; 0.05 mM for syn-aphidicolene (pH and temperature not specified in the publication) [Arabidopsis thaliana]; 0.05 mM for ent-cassadiene (pH not specified in the publication, temperature not specified in the publication) [Arabidopsis thaliana]; 0.05 mM for syn-aphidicolene (pH not specified in the publication, temperature not specified in the publication) [Arabidopsis thaliana]
Function: a modular metabolic engineering system is used in a combinatorial biosynthetic approach to detect substrates of ent-kaurene oxidase, overview [Arabidopsis thaliana, Oryza sativa Japonica Group]; physiological function (the multiply reactive cytochrome P450, ent-kaurene oxidase (KO), is involved in production of the diterpenoid plant hormone gibberellin) [Arabidopsis thaliana, Oryza sativa Japonica Group]
Localisation: chloroplast [Arabidopsis thaliana]
Cloning: expression in Escherichia coli [Arabidopsis thaliana, Oryza sativa Japonica Group]; gene CYP701A3, phylogenetic analysis [Arabidopsis thaliana]; gene CYP701A6, phylogenetic analysis [Oryza sativa Japonica Group]
Application: synthesis (when KO2 is coexpressed in Escherichia coli engineered to produce ent-kaurene, turnover to entkauren-19-oic acid is observed. In addition, KO2 reacts with ent-isokaurene, and the closely related ent-trachylobane, converting the C4alpha methyl to a mixture of the alcohol and further oxidized carboxylic acid with each substrate) [Arabidopsis thaliana, Oryza sativa Japonica Group]
Names used: AtKO [Arabidopsis thaliana]; CYP701A6 [Oryza sativa Japonica Group]; ent-kaurene oxidase 2 [Oryza sativa Japonica Group]; KO2 [Arabidopsis thaliana, Oryza sativa Japonica Group]; OsKO2 [Oryza sativa Japonica Group]

Su, P.; Tong, Y.; Cheng, Q.; Hu, Y.; Zhang, M.; Yang, J.; Teng, Z.; Gao, W.; Huang, L. Functional characterization of ent-copalyl diphosphate synthase, kaurene synthase and kaurene oxidase in the Salvia miltiorrhiza gibberellin biosynthetic pathway (2016), Sci. Rep., 6, 23057 .
Organisms: Salvia miltiorrhiza
Protein: KO (A0A0G2RKY1)
Reaction and mechanism: ent-kaur-16-ene + 3 [reduced NADPH-hemoprotein reductase] + 3 O2 = ent-kaur-16-en-19-oate + 3 [oxidized NADPH-hemoprotein reductase] + 4 H2O (overall reaction, reaction mechanism of multifunctional kaurene oxidase, overview)
Natural substrates and products: ent-kaur-16-en-19-al + [reduced NADPH-hemoprotein reductase] + O2 -> ent-kaur-16-en-19-oate + [oxidized NADPH-hemoprotein reductase] + H2O; ent-kaur-16-en-19-ol + [reduced NADPH-hemoprotein reductase] + O2 -> ent-kaur-16-en-19-al + [oxidized NADPH-hemoprotein reductase] + H2O; ent-kaur-16-ene + 3 [reduced NADPH-hemoprotein reductase] + 3 O2 -> ent-kaur-16-en-19-oate + 3 [oxidized NADPH-hemoprotein reductase] + 4 H2O (overall reaction); ent-kaur-16-ene + [reduced NADPH-hemoprotein reductase] + O2 -> ent-kaur-16-en-19-ol + [oxidized NADPH-hemoprotein reductase] + H2O
Substrates and products: ent-kaur-16-en-19-ol + [reduced NADPH-hemoprotein reductase] + O2 -> ent-kaur-16-en-19-al + [oxidized NADPH-hemoprotein reductase] + 2 H2O; ent-kaur-16-ene + 3 [reduced NADPH-hemoprotein reductase] + 3 O2 -> ent-kaur-16-en-19-oate + 3 [oxidized NADPH-hemoprotein reductase] + 4 H2O
Cofactors: cytochrome P450; NADPH
Function: metabolism (the enzyme is involved in the in the gibberellin biosynthetic pathway, it catalyzes the three-step oxidation of ent-kaurene to ent-kaurenoic acid); physiological function (in the gibberellin biosynthetic pathway. CPSent catalyzes the cyclization of geranylgeranyl diphosphate to ent-copalyl diphosphate, which is converted to ent-kaurene by kaurene synthase. Then, kaurene oxidase catalyzes the three-step oxidation of ent-kaurene to ent-kaurenoic acid)
Localisation: microsome
Source tissue: hairy root
Cloning: cloning of the enzyme from hairy roots of Salvia miltiorrhiza, DNA and amino acid sequence determination and analysis, sequence comparisons and phylogenetic analysis, SmKO is co-expressed with the fused enzyme SmKS-SmCPSent and a NADPH-cytochrome P450 reductase (SmCPR1) in the yeast strain SGH5
Names used: kaurene oxidase; SmKO